Candidate Homo sapiens genes, from OCR of the figure and alias matching: SHH, BMP7, SMO, APC, GSK3B, SMAD2, CTNNB1, SMAD3, NCAM2

Caption: Sonic Hedgehog, Wnt and TGF-β signaling pathway gene expression in CpG late treated macrophages [; ; ; ], see discussion. Small type = specific DGE changes. Green = down regulated, Red = up regulated, * = activation, P = phosphorylation, → = binds/interacts with, —| = blocks binding/interaction of.
Paper: Murine J774 Macrophages Recognize LPS/IFN-g, Non-CpG DNA or Two-CpG DNA-containing Sequences as Immunologically Distinct. Lynn Crosby, et al. Nitric Oxide. ;22(3):242-257. PMC2833108, F6
Pathway figure: Sonic Hedgehog, Wnt and TGFB signaling pathway gene expression in CpG late treated macrophages [; ; ; ], see discussion
